Raet1d (MGI:MGI:1861032)
Organism: Mus musculus
Type: Gene Ontology causal activity model

Annotated activities:
- Raet1d acts causally upstream of or within natural killer cell mediated cytotoxicity [direct assay: PMID 10894171]
- Raet1d has protein binding [physical interaction: PMID 20166740]
Other statements:
- Raet1d (located in external side of plasma membrane) [direct assay: PMID 20166740]